A human signalling or metabolic network element (an asterisk marks a variant)

Definition:
CMG+TRAIP -> CMG == MCM7+Ub -> MCM7+VCP+UFD1+NPL4

Steps:
1. CMG+TRAIP (CDC45+MCM2+MCM3+MCM4+MCM5+MCM6+MCM7+GINS1+GINS2+GINS3+GINS4+TRAIP) leads to CMG (CDC45+MCM2+MCM3+MCM4+MCM5+MCM6+GINS1+GINS2+GINS3+GINS4).
2. CMG forms a complex with MCM7+Ub (MCM7+UBB).
3. MCM7+Ub leads to MCM7+VCP+UFD1+NPL4 (MCM7+VCP+UFD1+NPLOC4).

Genes:
CDC45; cell division cycle 45 (GeneID 8318)
MCM2; minichromosome maintenance complex component 2 (GeneID 4171)
MCM3; minichromosome maintenance complex component 3 (GeneID 4172)
MCM4; minichromosome maintenance complex component 4 (GeneID 4173)
MCM5; minichromosome maintenance complex component 5 (GeneID 4174)
MCM6; minichromosome maintenance complex component 6 (GeneID 4175)
MCM7; minichromosome maintenance complex component 7 (GeneID 4176)
GINS1; GINS complex subunit 1 (GeneID 9837)
GINS2; GINS complex subunit 2 (GeneID 51659)
GINS3; GINS complex subunit 3 (GeneID 64785)
GINS4; GINS complex subunit 4 (GeneID 84296)
TRAIP; TRAF interacting protein (GeneID 10293)
UBB; ubiquitin B (GeneID 7314)
VCP; valosin containing protein (GeneID 7415)
UFD1; ubiquitin recognition factor in ER associated degradation 1 (GeneID 7353)
NPLOC4; NPL4 homolog, ubiquitin recognition factor (GeneID 55666)

Name of this network: TRAIP-dependent replisome disassembly
KEGG network element N01474, Homo sapiens
Type: Reference

Network maps:
DNA replication (nt06509)

References:
Moreno SP and Gambus A. Mechanisms of eukaryotic replisome disassembly. Biochem Soc Trans 48:823-836 (2020) doi:10.1042/BST20190363
Villa F et al. CUL2(LRR1) , TRAIP and p97 control CMG helicase disassembly in the mammalian cell cycle. EMBO Rep 22:e52164 (2021) doi:10.15252/embr.202052164
